MIR499A (microRNA 499)
Signalling relations curated in SPIKE. Organism: Homo sapiens.

- Upstream: TP53 inhibits (-) MIR499A by transcription regulation [Wang 2011, PMID 21186368]
- Downstream: MIR499A inhibits (-) PPP3CA by mrna stability [Wang 2011, PMID 21186368]
- Downstream: MIR499A inhibits (-) PPP3CB by mrna stability [Wang 2011, PMID 21186368]